CYP2E1-CYP3A5 complex
Homo sapiens, CORUM

Results also indicate the existance of heterotrimers.

Functions: endoplasmic reticulum membrane; xenobiotic catabolic process
Cell line: microsomes
Purification: bioluminescence resonance energy transfer
Reference: PMID 25533469

Subunits (2):
- CYP3A5 (cytochrome P450 family 3 subfamily A member 5): Cytochrome P450 3A5; 1 copies
- CYP2E1 (cytochrome P450 family 2 subfamily E member 1): Cytochrome P450 2E1; 1 copies
